OM protein import pathway
Protein trafficking in the mitochondrial intermembrane space: mechanisms and links to human disease. Lisa MacPherson, et al. Biochem J. 2017 Aug 1;474(15):2533-2545. PMC5509380, F1

OM precursor proteins are imported via the TOM complex, the general import pore for cytosolically synthesized mitochondrial precursors. Tom20, Tom22 and Tom70 are the receptors of the TOM complex, with the main channel Tom40 and its subunits Tom5, Tom6 and Tom7. The proteins are then chaperoned across the IMS to the SAM complex—with the Sam50 channel and hydrophilic subunits Sam35 and Sam38—by the small Tims.
